MIR124-1 (microRNA 124-1)
Signalling relations curated in SPIKE. Organism: Homo sapiens.

- Member of: mir-124a (family)
- Downstream: MIR124-1 inhibits (-) CDK2 by mrna stability [ 0, PMID 19404929] [Wan 2011, PMID 21741842]
- Downstream: MIR124-1 inhibits (-) CDK6 by mrna stability [ 0, PMID 18607543] [Wan 2011, PMID 21741842]